MNXR100039: Ganglioside O-acetylation

Reaction: acetyl-CoA (MNXM1104266) + GT3 (MNXM163403) = 9-O-Acetylated GT3 (MNXM162912) + CoA (MNXM727276)
Not balanced or not checked.

The same reaction in each source database:
- BiGG GAO2_cho (Ganglioside O-acetylation): Coenzyme A + 9-O-Acetylated GT3 = Acetyl-CoA + GT3
- BiGG GAO2g_cho (Ganglioside O-acetylation): Coenzyme A + 9-O-Acetylated GT3 = Acetyl-CoA + GT3
